Complex: IL-31 receptor complex
Species: Homo sapiens
Database: CORUM
Description: The type I cytokine receptor IL31RA (gp130-like receptor (GPL)) associates with OSMR-beta (oncostatin M receptor beta) to form the interleukin-31 receptor complex that initiates the Jak/STAT signaling process.
Synonyms: IL31RA-OSMR receptor complex; GPL-OSMR-beta receptor complex
Functions: cytokine receptor activity; immune response; cytokine-mediated signaling pathway; cytokine binding; regulation of inflammatory response
Drugs: Nemolizumab (CIM331) is an antihuman IL-31 receptor A (IL-31RA) monoclonal antibody, which binds to IL-31RA to inhibit subsequent IL-31 signalling. Treatment of patients with nemolizumab (CIM331) revealed a marked dose-dependent reduction of pruritus (PMID: 26409172).
Cell line: HepG2 cells; HEK293T cells
Purification: function-based confidence
Reference: PMID 15194700

Subunits (2):
- IL31RA (interleukin 31 receptor A): Interleukin-31 receptor subunit alpha
- OSMR (oncostatin M receptor): Oncostatin-M-specific receptor subunit beta
